Josamycin Action Pathway (PW125994)

Organism: Bacteria
Category: Drug Action

Compounds and other labels in the diagram:
Amino acids; Bacterial Ribosome; Josamycin; Protein

Description:
Josamycin is a macrolide antibiotic from Streptomyces narbonensis. The drug has antimicrobial activity against a wide spectrum of pathogens and used for the treatment of bacterial infections. Josamycin targets the protein synthesis machinery in the bacterial cytoplasm to inhibit protein synthesis and prevent bacterial growth. Josamycin enters through the bacterial cell membrane through a transporter and binds to the bacterial ribosome. The bacterial ribosome consists of two subunits: the 50s and the 30s subunit. Josamycin binds to the 50s subunit and prevents translocation of the tRNA along the A, P and E sites of the ribosome. Translocation of amino acids from the acceptor site (A site) to the donor site (P site) is prevented and as a result, protein synthesis is halted. The bacterial cells are unable to generate proteins necessary for growth and duplication, therefore, growth of the bacteria is inhibited. This action is mainly bacteriostatic, but can also be bactericidal at high concentrations. Macrolides tend to accumulate within leukocytes, and are therefore actually transported into the site of infection. Side effects from taking josamycin may include abdominal pain, nausea, vomiting, diarrhea and skin rashes.